indole-3-acetate inactivation VI (MetaCyc pathway; reactions matched in BKMS-react)

-  (EC 6.3): (indol-3-yl)acetate + L-aspartate + ATP = H+ + (indol-3-yl)acetyl-L-aspartate + AMP + diphosphate
   note: IAA-amino acid conjugates studied in Arabidopsis thaliana are formed through the action of GH3 family members that catalyze this reaction |CITS: [15659623]|.; natural substrates
   ids: MetaCyc RXN-2946
-  (EC 2.4.1): (2-oxindol-3-yl)acetyl-L-aspartate + glucosylated D-glucose acceptor = N-(beta-glucosyl)-(oxindol-3-yl)acetyl-aspartate + non glucosylated D-glucose acceptor
   note: This reaction is inferred from the identification of compounds |CITS: [OSTIN95]| generated through radiotracer feeding studies using radiolabeled IAA and partially purified radiolabeled IAA-Asp |CITS: [16653145]|. It is unknown whether UDP-glucose acts as the sugar donor for this reaction and no enzymes have been associated with this reaction to date.; natural substrates, generic
   ids: MetaCyc RXN-9097
-  (EC 2.4.1): N-(beta-glucosyl)-(oxindol-3-yl)acetyl-aspartate + glucosylated D-glucose acceptor = N-[beta-glucosyl-(1,4)-beta-glucosyl]-(oxindol-3-yl)acetyl-aspartate + non glucosylated D-glucose acceptor
   note: This reaction is inferred from the identification of compounds |CITS: [OSTIN95]| generated through radiotracer feeding studies using radiolabeled IAA and partially purified radiolabeled IAA-Asp |CITS: [16653145]|. It is unknown whether UDP-glucose acts as the sugar donor for this reaction and no enzymes have been associated with this reaction to date.; natural substrates, generic
   ids: MetaCyc RXN-9102
- no enzyme assigned: (indol-3-yl)acetyl-L-aspartate = (2-oxindol-3-yl)acetyl-L-aspartate
   note: natural substrates
   ids: MetaCyc RXN-3184
Gene names in square brackets are Swiss-Prot proteins with that EC number.